Text mining of the figure suggests these Homo sapiens genes: TRAF2, ICAM1, VCAM1, RHOA, SMAD3, SMAD2

Caption: The molecular pathways of the aneurysms formation. One of the inducers of inflammation is angiotensin II (Ang II). It is a peptide hormone, which promotes a proinflammatory, profibrotic, and proliferative effect. This activates EC and induces expression of vascular endothelial growth factor (VEGF), intercellular adhesion molecule 1 (ICAM-1), vascular cell adhesion molecule 1 (VCAM-1), selectins, and integrins. Studies have shown that Ang II, by stimulating the synthesis of prostaglandin (PG) and ROS, modulates microvascular permeability. Consequently, Ang II is involved in the vasodilation mechanism and thus plays an important role in blood pressure regulation. RhoA pathway activation is responsible for barrier dysfunction in the vascular EC (Yao et al., 2010). Moreover, it has been shown that it is involved in the inhibition of the expression of endothelial nitric oxide synthase (eNOS). Interestingly, the binding of AngII to its AT1 receptor in arteries and arterioles induces the production and release of TNFα.
Paper: The Important Role of Endothelium and Extracellular Vesicles in the Cellular Mechanism of Aortic Aneurysm Formation. Klaudia Mikołajczyk, et al. Int J Mol Sci. 2021 Dec;22(23):13157. PMC8658239, F2
Pathway figure: Important Role of Endothelium and Extracellular Vesicles in the Cellular Mechanism of Aortic Aneurysm Formation
